Pathway figure: Oxidative stress induces aberrant signaling pathways
Paper: Advances in revealing the molecular targets downstream of oxidative stress-induced pro-apoptotic kinase signaling in diabetic embryopathy. Fang Wang, et al. Am J Obstet Gynecol. ;213(2):125-134. PMC4500754, F2
Candidate Homo sapiens genes, from OCR of the figure and alias matching: PIK3CD, DBF4, PIK3CA, PIK3CG, CACNA1E, PIK3R3, MAPK8, PIK3CB, PIK3R4, AKT3, PIK3R5, MAPK9, AKT1, PRKCA, MAPK3, MAPK1, AKT2, PIK3R6

Caption: Oxidative stress induces aberrant signaling pathways. Maternal diabetes-induced oxidative stress activates PKCα, -βII and -δ, stimulates lipid peroxidation, which aggravates oxidative stress; and induces apoptosis and diabetic embryopathy. The ERK1/2 and PI3K/ATK pathway is suppressed by oxidative stress induced by maternal diabetes, which further inhibits cell proliferation and survival signaling. Another pathway affected by maternal diabetes is the ASK-JNK1/2 signaling pathway, which is activated and subsequently induces ER stress and apoptosis events. These aberrant signaling pathways suppresses proliferation, which may contribute to diabetic embryopathy. DAG: diacyl glycerol; PKC: protein kinase C; ERK1/2: extracellular signal-regulated kinase 1/2.
